Drazoxolon
KEGG compound C18929

Properties
  Formula: C10H8ClN3O2
  Exact mass: 237.0305
  Mol weight: 237.6424

Classification
  Pesticides > Obsolete pesticides > Fungicides > Others

Cross-references
  CAS: 5707-69-7
  PubChem: 124489601
  ChEBI: 82071
